Receptor: IL2RG+IL9R
Organism: Homo sapiens

Ligands in cell-cell communication lists:
1. IL9 (Interleukin-9): listed by CellChatDB (via LIANA), CellPhoneDB (via LIANA), Cellinker (via LIANA), ICELLNET (via LIANA), LIANA consensus, OmniPath ligrecextra; PMID 11588013, 9535918, 15546386